Relations of Homo sapiens MIR6785 in Comparative Toxicogenomics Database, through Pathway Commons

MIR6785 is affected by toluene [PMID 28245982].